Reaction: Naphthyl-2-hydroxymethyl-succinyl CoA <-> 2 H+ + Naphthyl-2-oxomethyl-succinyl-CoA (SABIO-RK)
Pathways: Degradation of aromatic compounds; Microbial metabolism in diverse environments; Naphthalene degradation
KEGG Reaction: R06907